MNXR187088: anaerobic magnesium-protoporphyrin IX monomethyl ester cyclase

Reaction: 3 5'-deoxyadenosine + 3 H(+) + 3 L-methionine + Divinylprotochlorophyllide = 3 S-adenosyl-L-methionine + Mg-Protoporphyrin IX 13-monomethyl ester + H2O
Mass and charge balanced.
Compounds:
- 5'-deoxyadenosine (MNXM1103313; chebi:17319), C10H13N5O3, charge 0, SMILES C[C@H]1O[C@@H](N2C=NC3=C2N=CN=C3N)[C@H](O)[C@@H]1O
- H(+) (MNXM1; mnx:PROTON), H, charge 1, SMILES [H+]
- L-methionine (MNXM738804; chebi:57844), C5H11NO2S, charge 0, SMILES CSCC[C@H]([NH3+])C(=O)[O-]
- Divinylprotochlorophyllide (MNXM741308; seedM:cpd08631), C35H29MgN4O5, charge -1, SMILES C=CC1=C(C)C2=N/C1=C\C1=C(C)C3=C4/C(=C5\N=C(/C=C6/C(C)=C(C=C)/C(=C/2)N6[Mg]N14)C(C)=C5CCC(=O)[O-])[C@@H](C(=O)OC)C3=O
- S-adenosyl-L-methionine (MNXM1363767; chebi:59789), C15H23N6O5S, charge 1, SMILES C[S+](CC[C@H]([NH3+])C(=O)[O-])C[C@H]1O[C@@H](N2C=NC3=C2N=CN=C3N)[C@H](O)[C@@H]1O
- Mg-Protoporphyrin IX 13-monomethyl ester (MNXM741291; seedM:cpd02762), C35H33MgN4O4, charge -1, SMILES C=CC1=C(C)C2=N/C1=C\C1=C(C)C(CCC(=O)OC)=C3/C=C4\N=C(/C=C5/C(C)=C(C=C)/C(=C/2)N5[Mg]N13)C(C)=C4CCC(=O)[O-]
- H2O (WATER; mnx:WATER), H2O, charge 0, SMILES [H]O[H]
EC numbers: 1.21.98.3 (anaerobic magnesium-protoporphyrin IX monomethyl ester cyclase)

The same reaction in each source database:
- ModelSEED rxn46812 (anaerobic magnesium-protoporphyrin IX monomethyl ester cyclase): H2O + 3 S-Adenosyl-L-methionine + Mg-Protoporphyrin IX 13-monomethyl ester = 3 L-Methionine + 4 H+ + 3 5'-Deoxyadenosine + Divinylprotochlorophyllide
